Pathway figure: Physiological functions regulated by GRP78
Paper: GRP78 in human diseases: From molecular chaperone to therapeutic target. Yang Li, et al. Theranostics. 2026;16(13). PMC13294974, F3
Text mining of the figure suggests these Homo sapiens genes: A2M, CD109, CRIPTO, DLC1, RHO, SMAD2, SRC, MTOR, ULK1, EIF2A, ATF4, XBP1, ATF6, SLC1A5, CPT1A, FASN, PDC, BAX, TLR3, CXCL10

Caption: Physiological functions regulated by GRP78. (A) GRP78 is involved in regulating cellular signaling pathways and autophagy, maintaining UPR and ER homeostasis. (B) GRP78 is involved in regulating cellular metabolism. (C) GRP78 is involved in regulating cell apoptosis. (D) GRP78 participates in immune modulation
